Organism: Arabidopsis thaliana
Source: ATRM (Arabidopsis Transcriptional Regulatory Map)

Activated targets (5):
- BIO2 (AT2G43360), Radical SAM superfamily protein: PMID 19279196
- PKP-ALPHA (AT3G22960), Pyruvate kinase family protein: PMID 17892448
- BCCP2 (AT5G15530), biotin carboxyl carrier protein 2: PMID 19279196, 19719479
- ATSUS2 (AT5G49190), sucrose synthase 2: PMID 17419836
- PKP-BETA1 (AT5G52920), plastidic pyruvate kinase beta subunit 1: PMID 17892448, 19719479

Repressed targets (2):
- GEA6 (AT2G40170), Stress induced protein: PMID 16632590
- ABI3 (AT3G24650), AP2/B3-like transcriptional factor family protein: PMID 16632590

Regulon: WRI1 regulon
Regulator gene: AT3G54320, Integrase-type DNA-binding superfamily protein
